# glycopeptidolipid biosynthesis protein
KEGG ortholog K16229
Symbol: mps2

## Functional classification
KEGG Orthology (KO) > Not Included in Pathway or Brite > Unclassified: metabolism > Lipid metabolism

## References
Tatham E et al. Production of mycobacterial cell wall glycopeptidolipids requires a member of the MbtH-like protein family. BMC Microbiol 12:118 (2012) PMID:22726990
